Category: Mucosa
Organism: Homo sapiens
Source: UniProt tissue, tissue

Members (4):
- ACKR2, DSG3, KRT4, SDCCAG8